One subsystem of iECW_1372, a genome-scale metabolic model of Escherichia coli W: 10 reactions and 13 genes.

reaction | equation | compartment | EC | gene rule | PMID
Alanine racemase | L-Alanine <-> D-Alanine | cytosol | 5.1.1.1 | dadX or alr | -
D-Amino acid dehydrogenase | D-Alanine + Flavin adenine dinucleotide oxidized + H2O -> Flavin adenine dinucleotide reduced + Ammonium + Pyruvate | cytosol | 1.4.99.1 | dadA | -
L-alanine transaminase | 2-Oxoglutarate + L-Alanine <-> L-Glutamate + Pyruvate | cytosol | 2.6.1.2 | yfbQ or yfdZ | -
Aspartate transaminase | 2-Oxoglutarate + L-Aspartate <-> L-Glutamate + Oxaloacetate | cytosol | 2.6.1.1 | aspC | -
L-asparaginase | L-Asparagine + H2O -> L-Aspartate + Ammonium | periplasm | 3.5.1.38, 3.5.5.4, 3.5.1.1 | ansB | -
Valine-pyruvate aminotransferase | 3-Methyl-2-oxobutanoate + L-Alanine -> Pyruvate + L-Valine | cytosol | 2.6.1.66 | ybhT | -
Asparagine synthetase | L-Aspartate + ATP + Ammonium -> AMP + L-Asparagine + H+ + Diphosphate | cytosol | 6.3.1.1, 6.3.5.4 | asnA | -
L-asparaginase | L-Asparagine + H2O -> L-Aspartate + Ammonium | cytosol | 3.5.1.38, 3.5.5.4, 3.5.1.1 | ansA or iaaA | -
Asparagine synthase (glutamine-hydrolysing) | L-Aspartate + ATP + L-Glutamine + H2O -> AMP + L-Asparagine + L-Glutamate + H+ + Diphosphate | cytosol | 6.3.5.4 | asnB | -
L-aspartase | L-Aspartate -> Fumarate + Ammonium | cytosol | 4.3.1.1 | aspA | -

Subsystem: Alanine and Aspartate Metabolism